Relations between molecules in a Homo sapiens pathway from HumanCyc.
The pairs below are inferred automatically from reactions and complexes. Any citations are for those, not for the pair itself.

- magnesium(2+) affects PTS [PMID 3536512, 8216273, 8307017].
- zinc(2+) affects PTS [PMID 3536512, 7563095, 8216273, 8307017].
- GCH1 catalyses a step that precedes the step catalysed by PTS [PMID 2500984, 3536512, 7563095, 7663943, 8068008, 8137809 and 3 more].
- Each of water, GTP(4-) is consumed under control of GCH1 [PMID 2500984, 7663943, 8068008].
- 6-lactoyl-5,6,7,8-tetrahydropterin is consumed under control of SPR [PMID 8304110].
- 7,8-dihydroneopterin 3'-triphosphate(4-) is consumed under control of PTS [PMID 3536512, 7563095, 8137809, 8216273, 8307017, 10531334 and 1 more].
- (R)-dyspropterin is used to produce 6-lactoyl-5,6,7,8-tetrahydropterin.
- Each of water, GTP(4-) is used to produce 7,8-dihydroneopterin 3'-triphosphate(4-), formate [PMID 7663943, 8068008, 10727395].
- 6-lactoyl-5,6,7,8-tetrahydropterin is used to produce sapropterin.
- 7,8-dihydroneopterin 3'-triphosphate(4-) is used to produce (R)-dyspropterin; triphosphate(5-) [PMID 10727395].
- GCH1 controls production of 7,8-dihydroneopterin 3'-triphosphate(4-), formate [PMID 2500984, 7663943, 8068008].
- PTS controls production of (R)-dyspropterin [PMID 3536512, 8216273, 8307017]; triphosphate(5-) [PMID 3536512, 8216273, 8307017, 10727395].
- SPR controls production of sapropterin [PMID 8304110].
- water reacts with GTP(4-) [PMID 4310599, 7663943, 8068008, 10727395, 11278832, 12234496 and 1 more].

Genes (3): GCH1, PTS, SPR
Small molecules (10): (R)-dyspropterin; 6-lactoyl-5,6,7,8-tetrahydropterin; 7,8-dihydroneopterin 3'-triphosphate(4-); GTP(4-); formate; magnesium(2+); sapropterin; triphosphate(5-); water; zinc(2+)

Pathway: tetrahydrobiopterin de novo biosynthesis